TRICHOBLAST
Arabidopsis thaliana, PlantGSEA

PO:0000262 trichoblast

Authors: TAIR workers
Collection: PO

Genes (157):
5PTASE13, ABIL3, ADF11, ADF8, AGP3, ASN1, AT1G04700, AT1G07795, AT1G09170, AT1G16260, AT1G18940, AT1G22570, AT1G30870, AT1G30990, AT1G33700, AT1G34510, AT1G35330, AT1G48640, AT1G50890, AT1G52660, AT1G65180, AT1G71530, AT1G73860, AT2G01090, AT2G01540,
AT2G02630, AT2G04680, AT2G05160, AT2G17590, AT2G18690, AT2G21850, AT2G28440, AT2G34910, AT2G37440, AT2G37670, AT2G39690, AT2G40010, AT2G41970, AT2G45750, AT2G47540, AT2G48080, AT3G05170, AT3G07070, AT3G12540, AT3G15760, AT3G23190, AT3G46760, AT3G49960, AT3G54040, AT3G54580,
AT4G14980, AT4G15390, AT4G16190, AT4G20480, AT4G22640, AT4G25160, AT4G25790, AT4G26770, AT4G27290, AT4G31250, AT4G33730, AT5G01610, AT5G04960, AT5G05400, AT5G07080, AT5G15950, AT5G16900, AT5G19800, AT5G40510, AT5G40860, AT5G61350, AT5G61550, ATL15, ATMYC1, BPC2,
BST1, CBL6, CDPK2, CNGC9, COW1, CSLA14, CSLC12, CYCP4;2, CYP706A7, DL1C, EXO70C1, EXO70C2, EXPA18, EXPA7, EXT10, EXT12, EXT13, FLA6, G3Pp2, GAT1_2.1, GH9C1, GOS11, GRF11, GSTU28, GXM2,
HA7, IRE, IRT2, LARP6a, LOX1, LRL1, LRL3, LRX1, LRX2, MC6, MES15, MOP10, MRH1, MRH2, MRH6, NAP1;4, NET2D, NPC3, P4H13, P4H2, P4H5, PARP2, PERK13, PLP8, PPa3,
PRP1, PRP3, REN1, RHD2, RHD6, RHS12, RHS13, RHS16, RHS18, RHS19, RHS8, ROH1, ROPGEF12, ROPGEF4, RSH2, RSH3, RSH4, RSL4, SCAMP4, SCN1, SDH1-2, SHV2, SQP2, SYP123, TBL21,
TET12, TPR14, UGT71C2, XTH12, XTH13, XTH14, XTH26
